A KEGG ortholog group

## Diseases
  Spinal muscular atrophy (H00455)

## Functional classification
  KEGG Orthology (KO) > Brite Hierarchies > Protein families: genetic information processing > Spliceosome
  Spliceosome > Other splicing related proteins > Proteins involved in snRNP biogenesis > SMN complex factors

Name of this ortholog: survival motor neuron protein
KEGG ortholog K13129
Symbol: SMN

## Genes in model organisms
  Homo sapiens (human): SMN1, SMN2
  Mus musculus (house mouse): Smn1
  Drosophila melanogaster (fruit fly): Smn
  Caenorhabditis elegans (nematode): smn-1
  Rattus norvegicus (rat): Smn1
  Danio rerio (zebrafish): smn1

## References
  Pellizzoni L et al. A novel function for SMN, the spinal muscular atrophy disease gene product, in pre-mRNA splicing. Cell 95:615-24 (1998) PMID:9845364
